Caption: Putative biosynthetic pathway of diosgenin saponins in D. zingiberensis. The diosgenin saponin biosynthetic pathway can be divided into the following stages: synthesis of squalene, generation of cholesterol/sitosterol, biosynthesis of diosgenin, and biosynthesis of diosgenin saponins. Isopentenyl diphosphate (IPP) is synthesized through the mevalonate (MVA) and methylerythritol 4-phosphate (MEP) pathways. Three enzymes (GPPS, geranylgeranyl pyrophosphate synthase; FPPS, farnesyl diphosphate synthase; and SQS, squalene synthase) involved in the synthesis of squalene are depicted in gray. Eleven enzymes [SQE, squalene epoxidase; CAS, cycloartenol synthase; SMT, sterol C-24 methyltransferase; SMO, C-4 sterol methyl oxidase; CPI1, cyclopropylsterol isomerase; CYP51, sterol C-14 demethylase; C14-R, sterol C-14 reductase; 8,7 SI, sterol 8;7 isomerase; CD-SD, sterol C-5(6) desaturase; 7-DR, 7-dehydrocholesterol reductase; and DWF1, δ-(24)-sterol reductase] that participate in plant sterol (cholesterol and β-sitosterol) biosynthetic pathways are marked in salmon, and four key enzymes (CYP90B, sterol 22-α-hydroxylase; CYP72A/CYP94, sterol 26-α-hydroxylase; S3GT, sterol 3-β-glucosyltransferase; and F26G) involved in the synthesis of diosgenin saponins are marked in green. Dashed arrows indicate multiple steps in the pathway.
Paper: The genome of Dioscorea zingiberensis sheds light on the biosynthesis, origin and evolution of the medicinally important diosgenin saponins. Yi Li, et al. Hortic Res. 2022;9:uhac165. PMC9531337, F1
Pathway figure: Genome of Dioscorea zingiberensis sheds light on the biosynthesis, origin and evolution of the medicinally important diosgenin saponins
